Candidate Homo sapiens genes, from OCR of the figure and alias matching: RHO, GPR78, ROCK1, CTNNB1

Caption: Signaling pathways underlying podocyte injury in DN. Hyperglycemia induced podocyte injury through the Rho/ROCK1 and AMPK signal pathways. Part elements of the signal pathway initiated autophagy that protects from podocyte injury through ROS or mTORC1 participation in the active process. Additionally, GPR-78 activated ERS to induce podocyte apoptosis based on the caspase-12 signal pathway, and the Wnt/β-catenin signal pathway may have similar changes in podocyte injury, which could induce podocyte depletion via upregulating expression of UCH-L1 in high glucose.
Paper: Research Progress on Mechanism of Podocyte Depletion in Diabetic Nephropathy. Haoran Dai, et al. J Diabetes Res. 2017;2017:2615286. PMC5534294, Figure 5
Pathway figure: Signaling pathways underlying podocyte injury in DN
